A KEGG ortholog group

[Pathways]
* Phototransduction (map04744)

[Diseases]
* Cone-rod dystrophy and cone dystrophy (H00481)
* Retinitis pigmentosa (H00527)

[Functional classification]
* KEGG Orthology (KO) > Brite Hierarchies > Protein families: signaling and cellular processes > Domain-containing proteins not elsewhere classified
* Domain-containing proteins not elsewhere classified > EF-hand domain-containing proteins > Other EF-hand domain-containing proteins

This ortholog is guanylate cyclase activator 1.
KEGG ortholog K08328
Symbol: GUCA1

[Genes in model organisms]
* Homo sapiens (human): GUCA1ANB-GUCA1A, GUCA1A, GUCA1B, GUCA1C
* Mus musculus (house mouse): Guca1b, Guca1a
* Rattus norvegicus (rat): Guca1a, Guca1b
* Danio rerio (zebrafish): guca1ab.2, guca1aa, guca1b, guca1c, guca1ab.1, guca1g, guca1d

[Cross-references]
* GO: 0030250

[References]
* Subbaraya I et al. Molecular characterization of human and mouse photoreceptor guanylate cyclase-activating protein (GCAP) and chromosomal localization of the human gene. J Biol Chem 269:31080-9 (1994) PMID:7983048
* Dizhoor AM and Hurley JB. Regulation of photoreceptor membrane guanylyl cyclases by guanylyl cyclase activator proteins. Methods 19:521-31 (1999) doi:10.1006/meth.1999.0894
* Peshenko IV and Dizhoor AM. Activation and inhibition of photoreceptor guanylyl cyclase by guanylyl cyclase activating protein 1 (GCAP-1): the functional role of Mg2+/Ca2+ exchange in EF-hand domains. J Biol Chem 282:21645-52 (2007) doi:10.1074/jbc.M702368200
